Reaction: N-Acylsphingosine + H2O = sphing-4-enine + Fatty acid
Not balanced or not checked.
Compounds:
- N-Acylsphingosine (MNXM1105908; keggC:C00195), C19H36NO3*, charge 0, SMILES [*]C(=O)N[C@@H](CO)[C@H](O)/C=C/CCCCCCCCCCCCC
- H2O (WATER; mnx:WATER), H2O, charge 0, SMILES [H]O[H]
- sphing-4-enine (MNXM1364421; chebi:57756), C18H38NO2, charge 1, SMILES CCCCCCCCCCCCC/C=C/[C@@H](O)[C@@H]([NH3+])CO
- Fatty acid (MNXM739606; keggC:C00162), CHO2*, charge 0, SMILES [*]C(=O)O

The same reaction in each source database:
- KEGG: N-Acylsphingosine + H2O <=> Fatty acid + Sphingosine

Names: N-acylsphingosine amidohydrolase; ceramidase
EC numbers: 3.5.1.23 (ceramidase)
Source identifiers: KEGG R01494
MetaNetX MNXR192081
